Curated chemical-gene interactions, Comparative Toxicogenomics Database
Organism: Paracentrotus lividus

The compound results in increased activity of protein:
- ABCB1, ABCC9 (PMID 23690080)

Effects on cell and tissue processes:
- the compound results in increased xenobiotic transmembrane transport, in Embryonic Structures (PMID 23690080)

Compound: tributyltin (MeSH C011559)
